Participants:
- 2 x Fe(III)-[cytochrome c]: GENERIC:14399; reactive part Fe(3+) (CHEBI:29034)
- formaldehyde: CHEBI:16842; formula CH2O, charge 0; SMILES C=O
- H2O [water]: CHEBI:15377; formula H2O, charge 0; SMILES O
- 2 x Fe(II)-[cytochrome c]: GENERIC:10350; reactive part Fe(2+) (CHEBI:29033)
- formate: CHEBI:15740; formula CHO2, charge -1; SMILES O=C[O-]
- 3 x H(+) [hydron]: CHEBI:15378; formula H, charge 1; SMILES [H+]
Reaction SMILES (left to right): [Fe+3].[Fe+3].[H]C([H])=O.[H]O[H]>>[Fe+2].[Fe+2].[H]C(=O)[O-].[H+].[H+].[H+]
Status: approved, chemically balanced.

Enzymes curated in Swiss-Prot (1 proteins, 1 organisms):
- Methylorubrum extorquens (strain ATCC 14718 / DSM 1338 / JCM 2805 / NCIMB 9133 / AM1) (Methylobacterium extorquens): exaF, Lanthanide-dependent ethanol dehydrogenase (C5AXV8; physiological direction left-to-right; curator inference; PMID:30862918)

Literature: PMID:27573017, PMID:30862918

These participants make up RHEA:79539: 2 Fe(III)-[cytochrome c] + formaldehyde + H2O = 2 Fe(II)-[cytochrome c] + formate + 3 H(+)
Specific form of: an aldehyde + 2 Fe(III)-[cytochrome c] + H2O = a carboxylate + 2 Fe(II)-[cytochrome c] + 3 H(+) (RHEA:79339)
